# SLC12 family of cation-coupled chloride transporters
Class: transporter

Members:
1. Kidney-specific Na-K-Cl symporter: SLC12A1 (solute carrier family 12 member 1)
2. Basolateral Na-K-Cl symporter: SLC12A2 (solute carrier family 12 member 2)
3. Na-Cl symporter: SLC12A3 (solute carrier family 12 member 3)
4. K-Cl cotransporter 1: SLC12A4 (solute carrier family 12 member 4)
5. K-Cl cotransporter 2: SLC12A5 (solute carrier family 12 member 5)
6. K-Cl cotransporter 3: SLC12A6 (solute carrier family 12 member 6)
7. K-Cl cotransporter 4: SLC12A7 (solute carrier family 12 member 7)
8. Cation-chloride cotransporter 9: SLC12A8 (solute carrier family 12 member 8)
9. Cation-chloride cotransporter 6: SLC12A9 (solute carrier family 12 member 9)